Reaction: NADH + (9Z,12Z,15Z)-octadecatrienoyl-CoA + H(+) + O2 = (6Z,9Z,12Z,15Z)-octadecatetraenoyl-CoA + NAD(+) + 2 H2O
Mass and charge balanced.

The same reaction in each source database:
- BiGG: 2 H2O H2O + Nicotinamide adenine dinucleotide + Stearidonyl coenzyme A = H+ + Nicotinamide adenine dinucleotide - reduced + O2 O2 + Alpha-Linolenoyl-CoA
- VMH: O2 + h + Nicotinamide adenine dinucleotide - reduced + alpha-Linolenoyl-CoA => 2 Water + Nicotinamide adenine dinucleotide + stearidonyl coenzyme A

Names: Fatty acyl-CoA desaturase (n-C18:2CoA -> n-C18:3CoA)

Source identifiers: BiGG DESAT18_10, VMH DESAT18_10
MetaNetX MNXR97241
